Hoxc8: innate immunity interactions
Curated in InnateDB. Organism: Mus musculus.

MLL interacts with Hoxc8 (physical association; Hoxc8 dna). chromatin immunoprecipitation assay, fibroblast, embryonic fibroblast cell line, PMID 12453418